Clopidogrel Action Pathway (SMP0000260, PW000286)

Organism: Homo sapiens
Category: Drug Action

Summary
Clopidogrel, marketed as Plavix, is an antiplatelet drug that targets the P2Y12 receptor of platelets. Clopidogrel is taken orally as a prodrug, and must be metabolically activated before it can be effective. It first enters the liver and enters the endoplasmic reticulum where it is metabolized to form the active metabolite. First, it is catalyzed by cytochromes P450 2C19, 2B6 and 1A2 into 2-oxoclopidogrel. Secondly, it is processed by cytochromes P450 2B6, 2C9, 2C19, 3A4, 3A5, and serum paraoxonase/arylesterase 1 into the active metabolite of clopidogrel. The active metabolite of clopidogrel then enters the blood stream, where it binds irreversibly to the P2Y purinoreceptor 12 on the surface of platelet cells, preventing ADP from binding to and activating it. Clopidogrel prevents the activation of the Gi protein associated with the P2Y12 receptor from inactivating adenylate cyclase in the platelet, leading to a buildup of cAMP. This cAMP then activates calcium efflux pumps, preventing calcium buildup in the platelet, which would cause activation, and later, aggregation.

Reactions
1. Transport: Clopidogrel => Clopidogrel
2. Clopidogrel [Extracellular Space] + Water [Intestine, Epithelial Cell] + Adenosine triphosphate [Intestine, Epithelial Cell] => Clopidogrel [Intestine, Epithelial Cell] + Adenosine diphosphate [Intestine, Epithelial Cell] + Phosphate [Intestine, Epithelial Cell]; catalyst: Multidrug resistance protein 1 (ABCB1) in Cell Membrane; EC 3.6.3.44
3. Transport: Clopidogrel [Cytosol] => Clopidogrel; transporter: Multidrug resistance protein 1 (ABCB1)
4. Water + Oxygen + Clopidogrel => Hydrogen peroxide + 2-Oxoclopidogrel; catalyst: Cytochrome P450 1A2 (CYP1A2), Cytochrome P450 2C19 (CYP2C19), Cytochrome P450 2B6 (CYP2B6); EC 1.14.14.1; in Endoplasmic Reticulum Membrane
5. 2-Oxoclopidogrel => Active Metabolite of Clopidogrel; catalyst: Serum paraoxonase/arylesterase 1 (PON1), Cytochrome P450 2B6 (CYP2B6), Cytochrome P450 2C9 (CYP2C9), Cytochrome P450 3A4 (CYP3A4), Cytochrome P450 2C19 (CYP2C19), Cytochrome P450 3A5 (CYP3A5); EC 1.14.13.-

Regulation
Inhibition (-): Active Metabolite of Clopidogrel Inhibition of P2Y purinoceptor 12; Active Metabolite of Clopidogrel [Extracellular Space]; P2Y purinoceptor 12 (P2RY12)

Linked pathways
Active Metabolite of Clopidogrel Inhibition of P2Y purinoceptor 12

Proteins
Cytochrome P450 1A2 (CYP1A2, P05177); Cytochrome P450 3A4 (CYP3A4, P08684); Cytochrome P450 2B6 (CYP2B6, P20813); Cytochrome P450 3A5 (CYP3A5, P20815); P2Y purinoceptor 12 (P2RY12, Q9H244); Cytochrome P450 2C9 (CYP2C9, P11712); Cytochrome P450 2C19 (CYP2C19, P33261); Serum paraoxonase/arylesterase 1 (PON1, P27169); Multidrug resistance protein 1 (ABCB1, P08183)

Metabolites
2-Oxoclopidogrel; Active Metabolite of Clopidogrel; Adenosine diphosphate; Adenosine triphosphate; Clopidogrel; Hydrogen peroxide; Oxygen; Phosphate; Water

References
PMID 18520712, PMID 19106084, PMID 11196645, PMID 11104774, PMID 11502873, PMID 15618713, PMID 2876781, PMID 1967175, PMID 11470993, PMID 15190123, PMID 2573390, PMID 2827463, PMID 3697070